Interleukin-17 family members in health and disease
Interleukin-17 family members in health and disease. Soo-Hyun Chung, et al. Int Immunol. 2021 Dec;33(12):723-729. PMC8633656, F1

The IL-17 family, its receptors and the downstream signaling pathways (, , , ). The IL-17 family consists of six family members. IL-17A and IL-17F form homodimers and heterodimers, whereas IL-17B, IL-17C and IL-17E form homodimers. Upon ligand binding, IL-17 receptors form dimers except for the IL-17D receptor CD93. IL-17A/A, IL-17A/F and IL-17F/F can induce the formation of IL-17RA/RC and IL-17RC/RC. In addition, IL-17A/A binds IL-17RA/RD. Dimer formation of receptors induces signal transduction by recruiting the ubiquitin ligase Act1 to the SEFIR domain and activates the TRAF6–TAK1–NF-κB pathway downstream. Activation of the C/EBP and MAPK pathways also occurs. The intracellular domain of CD93 is cleaved upon stimulation and functions as a transcription factor. The dotted lines show unconfirmed pathways.

Candidate Homo sapiens genes, from OCR of the figure and alias matching: IL17RC, TRAF6, SYK, EBP, IL17RB, IL17RE, CD93
